Organism: Mus musculus

Components:
1. Atg16l1 (Autophagy-related protein 16-1, UniProt Q8C0J2)
2. Atg5 (Autophagy protein 5, UniProt Q99J83)
3. Atg12 (Ubiquitin-like protein ATG12, UniProt Q9CQY1)

Evidence: physical interaction evidence used in manual assertion (ECO:0000353); intact:EBI-11580819
References: PMID 12665549

Complex: Atg12-Atg5-Atg16l1 complex
Complex Portal accession: CPX-328
Also called: Apg12-Apg5-Apg16l complex; Atg12 conjugation system; Atg16l1 complex

Essential for autophagy during nutrient deprivation, a catabolic process that sequesters undesired cellular material into autophagosomes for delivery to lysosomes for degradation. Required for the elongation of isolation membranes (phagophores). Acts as an E3-like enzyme to recruit the E2-like protein Atg3, conjugated to LC3-I, to the endoplasmic reticulum-derived omegasome. Atg3 binds to and is activated by Atg12, facilitating conjugation of the LC3 to phosphatidylethanolamine, thus converting LC3-I to LC3-II. Therefore, the site of Atg12-Atg5-Atg16l1 complex recruitment determines the site of LC3-II formation. The LC3 family is required for phagophore expansion, closure, and cargo recruitment.

Properties: Atg12 is constitutively conjugated to Atg5, via a glycyl-lysine isopeptide. Formation of the complex is mediated by Atg16l1 homo-oligomerization. Additionally Atg16l1 contains repeat WD40 domains, which facilitate the conjugation of LC3s to PE by recruiting other autophagic components onto the phagophore membrane and forming an approximately 800-kDa oligomeric complex Several isoforms exist for Atg16l1 the distribution of which may be tissue-dependent.

Gene Ontology: pre-autophagosomal structure membrane (GO:0034045); autophagosome assembly (GO:0000045); macroautophagy (GO:0016236); Atg12-Atg5-Atg16 complex (GO:0034274)